Pathway figure: The proposed biosynthetic pathway for C-1027 involving an SgcF-catalyzed formation of a (R)-vicinal diol intermediate from a (S)-enediyne core epoxide precursor
Paper: Characterization of the SgcF Epoxide Hydrolase Supporting an (R)-Vicinal Diol Intermediate for Enediyne Antitumor Antibiotic C-1027 Biosynthesis. Shuangjun Lin, et al. J Am Chem Soc. ;131(45):16410-16417. PMC2783762, F3

Caption: The proposed biosynthetic pathway for C-1027 involving an SgcF-catalyzed formation of a (R)-vicinal diol intermediate from a (S)-enediyne core epoxide precursor. The oxygen atom from water is shown in red.
